Organism: Nocardioides sp. (strain ATCC BAA-499 / JS614)

Sub-pathway: L-seryl-tRNA(Sec) from L-serine and tRNA(Sec)
Step 1 of 1: Serine--tRNA ligase, gene serS (Noca_0174), UniProt A1SD34, EC 6.1.1.11
  tRNA(Ser) + L-serine + ATP = L-seryl-tRNA(Ser) + AMP + diphosphate + H(+) [RHEA:12292]
  tRNA(Sec) + L-serine + ATP = L-seryl-tRNA(Sec) + AMP + diphosphate + H(+) [RHEA:42580]
  Location: Cytoplasm
  Evidence for the pathway: by sequence model

Pathway: selenocysteinyl-tRNA(Sec) biosynthesis (aminoacyl-trna biosynthesis) in Nocardioides sp. (strain ATCC BAA-499 / JS614).
